Organism: Homo sapiens
Source: scConnect, family

Members (2):
MET, MST1R

Category: Type X RTKs: HGF (hepatocyte growth factor) receptor family